A drug

Properties
Formula: C4H10
Exact mass: 58.0783
Mol weight: 58.12

Efficacy
Pharmaceutic aid (aerosol propellant)

This drug is Isobutane (NF).
KEGG drug D04623

Cross-references
CAS: 75-28-5
PubChem: 47206466
LigandBox: D04623
NIKKAJI: J4.159I
